FAD biosynthesis in Methanothermobacter marburgensis (strain ATCC BAA-927 / DSM 2133 / JCM 14651 / NBRC 100331 / OCM 82 / Marburg) (Methanobacterium thermoautotrophicum)

Class: Cofactor biosynthesis

Sub-pathway: FAD from FMN
Step 1 of 1: FAD synthase, gene ribL (MTBMA_c12410), UniProt D9PX81, EC 2.7.7.2
  FMN + ATP + H(+) = FAD + diphosphate [RHEA:17237]
  Cofactors: a divalent metal cation
  Evidence for the pathway: by sequence model
